Oxacillin Drug Metabolism Action Pathway (SMP0143157, PW144825)

Organism: Homo sapiens
Category: Metabolite Pathway / Drug Action

Compounds and other labels in the diagram
Oxacillin